FLLL 32
Homo sapiens, Comparative Toxicogenomics Database, MeSH C548902

FLLL 32 results in decreased expression of mRNA:
- BCL2L1, BIRC5, CCND1 (PMID 21109950)

FLLL 32 results in decreased expression of protein:
- BIRC5, CCND1 (PMID 20576164)
- BCL2L1 (PMID 21109950)

FLLL 32 results in increased activity of protein:
- CASP3, CASP8, CASP9 (PMID 20576164)

FLLL 32 results in increased cleavage of protein:
- CASP3, PARP1 (PMID 20712901)

FLLL 32 results in decreased activity of protein:
- STAT3 (PMID 21109950)

FLLL 32 results in decreased phosphorylation of protein:
- STAT3 (PMID 20576164)

Interactions in context:
- FLLL 32 inhibits the reaction [IL6 protein results in increased phosphorylation of and results in increased activity of and affects the localization of STAT3 protein] (PMID 20818158)
- FLLL 32 inhibits the reaction [IL6 protein results in increased phosphorylation of STAT3 protein] (PMID 20215512, 20576164, 20712901)
- FLLL 32 results in decreased phosphorylation of and results in decreased activity of STAT3 protein (PMID 20215512, 20712901)
